Text mining of the figure suggests these Homo sapiens genes: PC, MMP9, SUFU, GLI2, GLI3, GLI1, SHH, PTCH1, SMO, ABCB1, NANOG, ABCG2, CTNNB1, ATM

Caption: Schematic overview of Hedgehog signaling and rationale for combination therapy with (chemo)radiotherapy. Upon Sonic Hedgehog (Shh) ligand binding to its receptor Patched (Ptch1) 1, the repression of Smoothened (Smo) is relieved, resulting in the movement of Smo from the intracellular vesicles to the primary cilium. Smo becomes activated and promotes the activation of the Gli proteins (Gli1/2) that enter the nucleus and promote transcription of the target genes (canonical pathway activation). The Gli transcription factors can also become activated by means of non-canonical pathway activation due to significant crosstalk with other important pathways such as the PI3K-Akt, KRAS, PKC-δ and TGFβ pathways. The Hh signaling also has important interactions with Wnt pathway and P53. The response to radiation therapy is determined by the four R’s of radiobiology: repopulation, repair of sublethal DNA damage, redistribution and reoxygenation. Hh signaling can potentially interfere with all these processes and targeting Hh signaling could therefore increase radiosensitivity of tumor cells. Moreover, inhibition of Hh signaling could also improve the response to chemotherapy by targeting multidrug resistance and cancer stems cells in addition to its effects on tumor vasculature. Abbreviations: PC, primary cilia; MDR, multidrug resistance; CSCs, cancer stem cells.
Paper: Hedgehog Signaling in Prostate Cancer and Its Therapeutic Implication. Annelies Gonnissen, et al. Int J Mol Sci. 2013 Jul;14(7):13979-14007. PMC3742228, Figure 2
Pathway figure: Schematic overview of Hedgehog signaling and rationale for combination therapy with (chemo)radiotherapy
